bis(3-hydroxyphenyl) diselenide
Mus musculus, Comparative Toxicogenomics Database, MeSH C541028

Bis(3-hydroxyphenyl) diselenide results in decreased expression of mRNA:
- Il1b, Il6, Nos2, Ptgs2, Tnf (PMID 19298695)

Bis(3-hydroxyphenyl) diselenide results in decreased secretion of protein:
- Il1b, Il6, Tnf (PMID 19298695)

Bis(3-hydroxyphenyl) diselenide results in decreased expression of protein:
- Nos2, Ptgs2 (PMID 19298695)

Interactions in context:
- bis(3-hydroxyphenyl) diselenide inhibits the reaction [Lipopolysaccharides results in increased degradation of NFKBIA protein] (PMID 19298695)
- bis(3-hydroxyphenyl) diselenide inhibits the reaction [Lipopolysaccharides affects the localization of RELA protein] (PMID 19298695)
